Reaction: N-Acetylgalactosamine + Trihexosylceramide <-> H2O + Globoside (SABIO-RK)
KEGG Reaction: R04184